Reaction class: S4a-S4a:O1d+*-*+S3a:O1d+O1d+O1d-O1d+O1d+O1d
KEGG reaction class RC02863 (atom-type changes at the reaction centre, the different atoms and the matched atoms)

[Substrate-product pairs]
  Sulfate / S-Sulfo-L-cysteine

[Reactions]
  L-Cystine + Sulfate <=> S-Sulfo-L-cysteine + L-Cysteine (R02409)

[Pathways]
  Cysteine and methionine metabolism (rn00270)
